MNXR178889: TRANS-RXNAVI-26524.ce.brachyexp.CPD-9004_CPD-9004

Reaction: PMF [side 1] + beta-D-apiofuranosyl-(1->6)-D-glucose [side 1] = PMF [side 2] + beta-D-apiofuranosyl-(1->6)-D-glucose [side 2]
Mass and charge balanced. Transport between compartments.
Compounds:
- PMF (MNXM01; mnx:PMF), H, charge 1, SMILES [H+]
- beta-D-apiofuranosyl-(1->6)-D-glucose (MNXM1106905; metacycM:CPD-9004), C11H20O10, charge 0, SMILES OC[C@@]1(O)CO[C@@H](OC[C@H]2O[C@@H](O)[C@H](O)[C@@H](O)[C@@H]2O)[C@@H]1O

The same reaction in each source database:
- ModelSEED rxn29603 (TRANS-RXNAVI-26524.ce.brachyexp.CPD-9004_CPD-9004): H+ [outside] + beta-D-apiofuranosyl-(1->6)-D-glucose [outside] = H+ [inside] + beta-D-apiofuranosyl-(1->6)-D-glucose [inside]
